# Ornithine aminotransferase, mitochondrial (gene OAT, UniProt P04181, HMDBP00400, locus 10q26); also called Ornithine aminotransferase, hepatic form, Ornithine aminotransferase, renal form, Ornithine delta-aminotransferase, Ornithine--oxo-acid aminotransferase

Organism: Homo sapiens
Type: enzyme
EC: 2.6.1.13
Location: Mitochondrion matrix
General function: Involved in transaminase activity
Domains: Aminotran_3 (PF00202)

## Reactions
Ornithine + a 2-oxo acid = L-Glutamic gamma-semialdehyde + an L-amino acid (experimental data)
reaction R00667 (experimental data)

## Associated metabolites
Ornithine (PMID 15616821, 16179747, 17197567); L-Glutamic gamma-semialdehyde; Pyridoxal 5'-phosphate; L-Glutamic acid; Oxoglutaric acid; Famotidine; L-Canaline (PMID 17139284, 17016423, 11752352)

## Pathways
Arginine and proline metabolism (map00330); Arginine and proline metabolism (map00330); Arginine: Glycine Amidinotransferase Deficiency (AGAT Deficiency) (SMP00362); Creatine deficiency, guanidinoacetate methyltransferase deficiency (SMP00504); Guanidinoacetate Methyltransferase Deficiency (GAMT Deficiency) (SMP00188); Hyperornithinemia with gyrate atrophy (HOGA) (SMP00505); Hyperornithinemia-hyperammonemia-homocitrullinuria [HHH-syndrome] (SMP00506); Hyperprolinemia Type I (SMP00361); Hyperprolinemia Type II (SMP00360); L-arginine:glycine amidinotransferase deficiency (SMP00507); L-proline biosynthesis; Ornithine Aminotransferase Deficiency (OAT Deficiency) (SMP00363); Prolidase Deficiency (PD) (SMP00207); Prolinemia Type II (SMP00208)

## Gene Ontology
Biological process: L-proline biosynthetic process; cellular nitrogen compound metabolic process; cellular amino acid biosynthetic process; visual perception
Cellular component: mitochondrial matrix
Function: pyridoxal phosphate binding; cofactor binding; transferase activity, transferring nitrogenous groups; transferase activity; catalytic activity; binding; transaminase activity
Molecular function: ornithine-oxo-acid transaminase activity; pyridoxal phosphate binding

## References
PMID 14702039, PMID 15489334, PMID 15164054, PMID 3456579, PMID 3816496, PMID 2507357, PMID 3170546, PMID 2373169, PMID 1682785, PMID 3754226, PMID 9309222, PMID 9514741, PMID 9878407, PMID 3375240, PMID 2793865, PMID 1612597, PMID 1737786, PMID 7887415, PMID 7668253